DUOX1 involvement in TLR-mediated IL-8 production in response to bacterial stimuli
ATP-mediated Activation of the NADPH Oxidase DUOX1 Mediates Airway Epithelial Responses to Bacterial Stimuli. Agnes W. Boots, et al. J Biol Chem. 2009 Jun 26;284(26):17858-17867. PMC2719424, FIGURE 8

Schematic representation of DUOX1 involvement in TLR-mediated IL-8 production in response to bacterial stimuli. Cell stimulation with LPS or α-ASGM1 mediates release of ATP, which activates EGFR-ERK1/2-NF-κB signaling cascades which is amplified by ADAM17-TGF-α activation cascade. Intracellular production of H2O2 by DUOX1 promotes this signaling pathway by ligand-independent EGFR activation or activation of upstream tyrosine kinases such as Src.

Text mining of the figure suggests these Homo sapiens genes: TGFA, SRC, ADAM17, EGFR, DUOX1, CXCL8
